FBN2 (Homo sapiens): relations recorded in Comparative Toxicogenomics Database
Pathway Commons computed the links between genes from records about chemicals. Many just mean that two genes share a chemical or a treatment in the cited papers.

FBN2 has its expression controlled by FGF2 [PMID 37664457]; INS [PMID 28628672]; NOG [PMID 27188386]; SMAD3 [PMID 24374174]; TGFB3 [PMID 24374174].
FBN2 has its state changed by AQP7 [PMID 11972053, 32406909]; AQP9 [PMID 11972053, 19341753, 32406909]; AS3MT [PMID 28537708, 32406909]; CTSL [PMID 23968587, 32406909]; GSTO1 [PMID 16930657, 32406909]; PNP [PMID 12928150, 19248796, 32406909]; SLCO1B1 [PMID 16479312, 32406909].
FBN2 is affected by (-)-demecolcine [PMID 23649840]; (-)-epigallocatechin 3-gallate [PMID 20706672]; 1,1,1-Trichloro-2-(o-chlorophenyl)-2-(p-chlorophenyl)ethane [PMID 18204070]; 17beta-estradiol [PMID 22574217]; 2,2',4,4'-Tetrabromodiphenyl ether [PMID 19095052]; 2,3,7,8-tetrachlorodibenzodioxine [PMID 21998131]; 2,4,6-tribromophenol [PMID 31675489]; 2,4-dibromophenyl 2,4,6-tribromophenyl ether [PMID 31675489]; 3,3',5,5'-tetrabromobisphenol A [PMID 31675489]; 3-isobutyl-1-methyl-7H-xanthine [PMID 28628672]; 4,4'-sulfonyldiphenol [PMID 31601247]; Aflatoxin B2 alpha [PMID 30157460]; Arsenic Trioxide [PMID 15894607]; Bisphenol B [PMID 34186270]; Copper [PMID 20971185]; Rosavin [PMID 20706672]; acrolein [PMID 32699268]; aflatoxin B1 [PMID 20106945, 21641981, 32234424]; all-trans-retinoic acid [PMID 15498508, 15894607, 24374174, 33167477]; alpha-pinene [PMID 32699268]; aristolochic acid A [PMID 33212167]; arsenite(3-) [PMID 23974009, 32406909]; avobenzone [PMID 31016361]; benzo[a]pyrene [PMID 27901495, 32234424, 34015484]; beta-naphthoflavone [PMID 32858204].
FBN2 is affected by bisphenol A [PMID 28505145, 28628672, 31601247, 31675489]; bisphenol F [PMID 28628672]; bleomycin A5 [PMID 21040473]; chlorogenic acid [PMID 20706672]; cisplatin [PMID 27594783]; cobalt dichloride [PMID 19320972, 22079246]; decabromodiphenyl ether [PMID 31675489]; dexamethasone [PMID 25047013, 28628672]; dioxygen [PMID 22535156]; dorsomorphin [PMID 27188386]; doxorubicin [PMID 29803840]; entinostat [PMID 26272509, 27188386]; genistein [PMID 20706672, 26865667, 32186404]; indometacin [PMID 28628672]; kojic acid [PMID 16595896]; methylmercury chloride [PMID 28001369, 34089799]; nickel atom [PMID 25583101]; nickel sulfate [PMID 22714537]; ochratoxin A [PMID 29098329]; ozone [PMID 32699268]; paracetamol [PMID 22230336]; phenylmercury acetate [PMID 26272509, 27188386]; potassium chromate [PMID 22714537]; propanal [PMID 26079696]; puerarin [PMID 20706672].
FBN2 is affected by silicon dioxide [PMID 23806026]; sodium arsenite [PMID 29319823, 34032870]; sulforaphane [PMID 31838189]; tamibarotene [PMID 15498508]; thapsigargin [PMID 29453283]; trichostatin A [PMID 24935251]; triclosan [PMID 30510588]; valproic acid [PMID 23179753, 24383497, 24896083, 25192806, 26272509, 27188386 and 1 more]; volatile organic compound [PMID 32699268].
FBN2 is in a complex with G3BP1.